troglitazone sulfate
organism not stated, Comparative Toxicogenomics Database, MeSH C549564

Troglitazone sulfate results in decreased activity of protein:
- ABCB11 (PMID 20307632)
